MNXR100471: L-gulonate 3-dehydrogenase

Reaction: NADH (MNXM10) + H(+) (MNXM1) + 3-dehydro-L-gulonate (MNXM736) = L-gulonate (MNXM1927) + NAD(+) (MNXM8)
Mass and charge balanced.
Compounds:
- NADH (MNXM10; chebi:57945), C21H27N7O14P2, charge -2, SMILES NC(=O)C1=CN([C@@H]2O[C@H](COP(=O)([O-])OP(=O)([O-])OC[C@H]3O[C@@H](N4C=NC5=C4N=CN=C5N)[C@H](O)[C@@H]3O)[C@@H](O)[C@H]2O)C=CC1
- H(+) (MNXM1; mnx:PROTON), H, charge 1, SMILES [H+]
- 3-dehydro-L-gulonate (MNXM736; chebi:57655), C6H9O7, charge -1, SMILES O=C([O-])[C@@H](O)C(=O)[C@H](O)[C@@H](O)CO
- L-gulonate (MNXM1927; chebi:13115), C6H11O7, charge -1, SMILES O=C([O-])[C@@H](O)[C@@H](O)[C@H](O)[C@@H](O)CO
- NAD(+) (MNXM8; chebi:57540), C21H26N7O14P2, charge -1, SMILES NC(=O)C1=CC=C[N+]([C@@H]2O[C@H](COP(=O)([O-])OP(=O)([O-])OC[C@H]3O[C@@H](N4C=NC5=C4N=CN=C5N)[C@H](O)[C@@H]3O)[C@@H](O)[C@H]2O)=C1
EC numbers: 1.1.1.45 (L-gulonate 3-dehydrogenase)

The same reaction in each source database:
- BiGG GULN3D (L-gulonate 3-dehydrogenase): 3-Dehydro-L-gulonate + H+ + Nicotinamide adenine dinucleotide - reduced = Nicotinamide adenine dinucleotide + L-gulonate
- KEGG R02640 (L-gulonate:NAD+ 3-oxidoreductase): L-Gulonate + NAD+ <=> 3-Dehydro-L-gulonate + NADH + H+
- MetaCyc L-GULONATE-3-DEHYDROGENASE-RXN: NAD+ + L-gulonate <=> H+ + NADH + 3-dehydro-L-gulonate
- Rhea 12889: L-gulonate + NAD(+) = 3-dehydro-L-gulonate + NADH + H(+)
- SABIO-RK 2539: NAD+ + L-Gulonate = NADH + H+ + 3-Dehydro-L-gulonate
- ModelSEED rxn01913 (L-Gulonate:NAD+ 3-oxidoreductase; L-3-aldonate dehydrogenase; L-3-aldonic dehydrogenase; L-3-hydroxyacid dehydrogenase; L-beta-hydroxy-acid-NAD-oxidoreductase; L-beta-hydroxyacid dehydrogenase; L-gulonate 3-dehydrogenase; L-gulonate:NAD+ 3-oxidoreductase; L-gulonic acid dehydrogenase; R02640): NAD + Gulonate = NADH + H+ + 3-Dehydro-L-gulonate
- VMH GULN3D: Nicotinamide adenine dinucleotide + L-gulonate => h + Nicotinamide adenine dinucleotide - reduced + 3-dehydro-L-gulonate
